ECH1 (Homo sapiens): relations recorded in Recon X
Pathway Commons derived these pairs by rule from the database's reactions. Any PMIDs belong to those reactions, and may not test the pair.

ECH1 catalyses a step that follows the step catalysed by ACOX1 [PMID 7775433, 10407780]; ACOX2 [PMID 7775433, 10407780]; ACOX3 [PMID 7775433, 10407780]; DECR1 [PMID 7775433, 10407780]; DECR2 [PMID 7775433, 10407780]; ECI1 [PMID 7775433, 10407780]; ECI2 [PMID 7775433, 10407780]; HSD17B4 [PMID 7558027, 10319576, 11111079]; TUBA8 [PMID 7558027, 7775433, 10319576, 10407780, 11111079].
ECH1 catalyses a step that precedes the step catalysed by DECR1 [PMID 7775433, 10407780]; DECR2 [PMID 7775433, 10407780]; ECI1 [PMID 7775433, 10407780]; ECI2 [PMID 7775433, 10407780]; HSD17B4 [PMID 7558027, 10319576, 11111079]; TUBA8 [PMID 7558027, 7775433, 10319576, 10407780, 11111079].
ECH1 controls consumption of (R)-3-hydroxybutanoyl-CoA(4-) [PMID 7558027]; 3-Hydroxy-2,6-dimethyl-5-methylene-heptanoyl-CoA; cis-2-Methyl-5-isopropylhexa-2,5-dienoyl-CoA; crotonoyl-CoA(4-) [PMID 7558027]; trans-2-Methyl-5-isopropylhexa-2,5-dienoyl-CoA.
ECH1 controls production of (R)-3-hydroxybutanoyl-CoA(4-) [PMID 7558027]; 3-Hydroxy-2,6-dimethyl-5-methylene-heptanoyl-CoA; cis-2-Methyl-5-isopropylhexa-2,5-dienoyl-CoA; crotonoyl-CoA(4-) [PMID 7558027]; trans-2-Methyl-5-isopropylhexa-2,5-dienoyl-CoA.